formaldehyde assimilation II (assimilatory RuMP Cycle)

Organisms with evidence: Escherichia coli O157:H7, Homo sapiens, Thermotoga maritima, Mycoplasmoides pneumoniae M129, Escherichia coli str. K-12 substr. MG1655, Saccharomyces cerevisiae, Lactococcus lactis, Methanocaldococcus jannaschii, Spinacia oleracea, Pyrococcus furiosus, Enterococcus faecalis, Synechocystis sp. PCC 6803, Escherichia coli B, Thermococcus kodakarensis KOD1
Source: MetaCyc

Identifier: PWY-1861
Synonyms: ribulose monophosphate cycle; formaldehyde assimilation; assimilatory RuMP pathway
Pathway class: Formaldehyde Assimilation
Linked pathways: formaldehyde -> methanol and methylamine oxidation to formaldehyde
Expected taxonomic range: Bacteria
Key reactions: hexulose-6-phosphate synthase; 6-phospho-3-hexuloisomerase

Reaction steps:
1. ATP + β-D-fructofuranose 6-phosphate => H+ + ADP + β-D-fructose 1,6-bisphosphate (EC 2.7.1.11; 6PFRUCTPHOS-RXN)
   enzyme: 6-phosphofructose kinase [Escherichia coli], encoded by pfkA (Z5460)
   enzyme: 6-phosphofructokinase, gene not recorded (protein cytosolic 6-phosphofructokinase); inhibited by ATP
   enzyme: 6-phosphofructokinase [Homo sapiens], encoded by PFKP (Q01813), PFKM (P08237), PFKL (P17858); located in cytosol
   enzyme: 6-phosphofructokinase, gene not recorded (protein 6-phosphofructokinase subunit); activated by citrate (allosteric), β-D-fructofuranose 6-phosphate (allosteric); inhibited by 3-phospho-D-glycerate, phosphoenolpyruvate, 2-phospho-D-glycerate, ATP, ADP (competitive), sodium sulfate, ADP (uncompetitive)
   enzyme: phosphofructokinase [Thermotoga maritima], encoded by pfkA (TM_0209)
   enzyme: 6-phosphofructokinase, gene not recorded (protein plastidic 6-phosphofructokinase); activated by phosphate; inhibited by 2-phospho-D-glycerate, 2-phosphoglycolate, phosphoenolpyruvate, 3-phospho-D-glyceroyl phosphate, ADP
   enzyme: 6-phosphofructokinase [Mycoplasma pneumoniae], encoded by pfkA (MPN_302)
   enzyme: 6-phosphofructokinase [Escherichia coli], encoded by pfkA (b3916); cofactors: Mg2+; activated by GDP (allosteric), β-D-fructofuranose 6-phosphate, ADP (allosteric); inhibited by phosphoenolpyruvate (allosteric); located in cytosol
   enzyme: 6-phosphofructokinase, gene not recorded (protein cytosolic 6-phosphofructokinase); inhibited by 3-phospho-D-glyceroyl phosphate, 2-phosphoglycolate, ADP, phosphoenolpyruvate
   enzyme: phosphofructokinase [Saccharomyces cerevisiae], encoded by PFK1 (YGR240C) + PFK2 (YMR205C); located in cytosol, mitochondrial outer membrane, mitochondrion, cytoplasm
   enzyme: 6-phosphofructokinase [Escherichia coli], encoded by pfkB (b1723); cofactors: Mg2+; activated by PTSH-MONOMER (allosteric); inhibited by β-D-fructose 1,6-bisphosphate (competitive), phosphate, ATP (allosteric), K+; located in cytosol
   enzyme: 6-phosphofructokinase, gene not recorded (protein chloroplastic 6-phosphofructokinase); inhibited by ATP, 2-phosphoglycolate, 3-phospho-D-glycerate, 2-phospho-D-glycerate, phosphoenolpyruvate
   enzyme: 6-phosphofructokinase [Lactococcus lactis], encoded by pfkA (P0DOB6)
2. β-D-fructose 1,6-bisphosphate <=> glycerone phosphate + D-glyceraldehyde 3-phosphate (EC 4.1.2.13; F16ALDOLASE-RXN)
   enzyme: fructose-1,6-bisphosphate aldolase, gene not recorded (protein cytosolic fructose-bisphosphate aldolase)
   enzyme: D-fructose-1,6-bisphosphate D-glyceraldehyde-3-phosphate-lyase (glycerone-phosphate-forming) [Methanocaldococcus jannaschii], encoded by MJ1585
   enzyme: fructose-1,6-bisphosphate aldolase, gene not recorded (protein fructose-1,6-bisphosphate aldolase subunit); inhibited by D-ribose 5-phosphate (competitive), AMP (competitive), ADP (competitive), ATP
   enzyme: fructose bisphosphate aldolase, gene not recorded (protein fructose bisphosphate aldolase subunit); inhibited by EDTA
   enzyme: fructose-bisphosphate aldolase [Homo sapiens], encoded by ALDOC (P09972), ALDOA (P04075)
   enzyme: fructose-1,6-bisphosphate aldolase [Spinacia oleracea], encoded by FBA2 (P16096); located in chloroplast
   enzyme: fructose-1,6-bisphosphate aldolase, gene not recorded; activated by D-ribose 5-phosphate; inhibited by L-dehydro-ascorbate, phosphoenolpyruvate, D-gluconate 6-phosphate
   enzyme: fructose-bisphosphate aldolase, gene not recorded
   enzyme: fructose bisphosphate aldolase [Escherichia coli], encoded by fbaA (b2925); cofactors: Zn2+; activated by ammonium, K+; inhibited by Ni2+, EDTA; located in cell wall (sensu Gram-negative Bacteria), inner membrane (sensu Gram-negative Bacteria), cytosol
   enzyme: fructose-1,6-bisphosphate aldolase [Methanocaldococcus jannaschii], encoded by aroA' (MJ0400)
   enzyme: fructose-bisphosphate aldolase, gene not recorded; cofactors: Zn2+
   enzyme: fructose-1,6-bisphosphate aldolase [Spinacia oleracea], encoded by FBA1 (P29356); located in cytosol
   enzyme: fructose-bisphosphate aldolase [Escherichia coli], encoded by fbaB (b2097); activated by citrate; inhibited by borohydride (irreversible); located in cytosol
   enzyme: fructose-1,6-bisphosphate aldolase [Pyrococcus furiosus], encoded by fba (PF1956); activated by citrate
   enzyme: D-fructose 1,6-bisphosphate aldolase, gene not recorded (protein fructose-1,6-biphosphate aldolase); inhibited by glycerone phosphate (competitive)
   enzyme: fructose-bisphosphate aldolase [Mycoplasma pneumoniae], encoded by fba (MPN_025)
   enzyme: fructose-bisphosphate aldolase [Homo sapiens], encoded by ALDOB (P05062); located in cytoplasm
   enzyme: fructose-bisphosphate aldolase [Enterococcus faecalis], encoded by fba
   enzyme: fructose-bisphosphate aldolase [Synechocystis sp. PCC 6803], encoded by fbaA (sll0018), fbaB (slr0943)
3. β-D-fructofuranose 6-phosphate + D-glyceraldehyde 3-phosphate <=> D-erythrose 4-phosphate + D-xylulose 5-phosphate (EC 2.2.1.1; 2TRANSKETO-RXN)
   enzyme: D-fructose 6-phosphate:D-glyceraldehyde-3-phosphate glycolaldehydetransferase, gene not recorded (protein transketolase)
   enzyme: transketolase [Escherichia coli], encoded by tktA (b2935); cofactors: thiamine diphosphate, Mn2+; inhibited by superoxide (irreversible); located in cytosol
   enzyme: transketolase [Mycoplasma pneumoniae], encoded by tktA (MPN_082); cofactors: thiamine diphosphate
   enzyme: transketolase [Escherichia coli], encoded by tktB (b2465); located in cytosol
   enzyme: D-fructose 6-phosphate:D-glyceraldehyde-3-phosphate glycolaldehydetransferase [Synechocystis sp. PCC 6803], encoded by tktA
4. β-D-fructofuranose 6-phosphate + D-erythrose 4-phosphate <=> D-sedoheptulose 7-phosphate + D-glyceraldehyde 3-phosphate (EC 2.2.1.2; TRANSALDOL-RXN)
   enzyme: transaldolase [Escherichia coli], encoded by talB (b0008); inhibited by L-glyceraldehyde (competitive), aldehydo-D-arabinose 5-phosphate (competitive), tris, phosphate (competitive); located in cytosol
5. D-sedoheptulose 7-phosphate + D-glyceraldehyde 3-phosphate <=> D-ribose 5-phosphate + D-xylulose 5-phosphate (EC 2.2.1.1; 1TRANSKETO-RXN)
   enzyme: sedoheptulose-7-phosphate:D-glyceraldehyde-3-phosphate glycoaldehyde transferase, gene not recorded (protein transketolase)
   enzyme: transketolase [Escherichia coli], encoded by tktB (b2465); located in cytosol
   enzyme: transketolase [Escherichia coli], encoded by tktA (b2935); cofactors: thiamine diphosphate, Mn2+, Mg2+; inhibited by aldehydo-D-arabinose 5-phosphate (competitive), 2'-methoxythiamine pyrophosphate; located in cytosol
   enzyme: sedoheptulose-7-phosphate:D-glyceraldehyde-3-phosphate glycoaldehyde transferase [Synechocystis sp. PCC 6803], encoded by tktA
6. D-xylulose 5-phosphate <=> D-ribulose 5-phosphate (EC 5.1.3.1; RIBULP3EPIM-RXN)
   enzyme: ribulose-phosphate 3-epimerase [Mycoplasma pneumoniae], encoded by rpe (MPN_251)
   enzyme: ribulose phosphate 3-epimerase, gene not recorded
   enzyme: pentose-5-phosphate 3-epimerase, gene not recorded
   enzyme: ribulose-phosphate 3-epimerase [Escherichia coli], encoded by rpe (b3386); cofactors: Fe2+; located in cytosol
   enzyme: pentose-5-phosphate 3-epimerase [Synechocystis sp. PCC 6803], encoded by rpe
   enzyme: pentose-5-phosphate 3-epimerase [Escherichia coli], encoded by rpe
7. D-ribose 5-phosphate <=> D-ribulose 5-phosphate (EC 5.3.1.6; RIB5PISOM-RXN)
   enzyme: ribose-5-phosphate isomerase A [Escherichia coli], encoded by rpiA (b2914); inhibited by aldehydo-D-arabinose 5-phosphate, AMP; located in cytosol
   enzyme: ribose 5-phosphate isomerase, gene not recorded
   enzyme: ribose-5-phosphate isomerase [Escherichia coli], encoded by rpiB (b4090); inhibited by iodoacetate; located in cytosol
   enzyme: ribose 5-phosphate isomerase [Synechocystis sp. PCC 6803], encoded by rpiA
   follows step 5
8. D-ribulose 5-phosphate + formaldehyde <=> hexulose 6-phosphate (EC 4.1.2.43; R10-RXN)
   enzyme: 3-hexulose-6-phosphate formaldehyde lyase [Thermococcus kodakarensis], encoded by hps-phi (Q5JD63)
   enzyme: hexulose-6-phosphate synthase, gene not recorded (protein hexulose-6-phosphate synthase subunit); cofactors: Mg2+; inhibited by glycolaldehyde (competitive), EDTA (competitive), Cu2+ (competitive), Hg2+ (competitive), Pb2+ (competitive)
   enzyme: hexulose-6-phosphate synthase, encoded by rmpA, hps
   enzyme: hexulose-6-phosphate synthase, gene not recorded (protein hexulose-6-phosphate synthase subunit); cofactors: Mn2+, Mg2+; inhibited by tiron, EDTA (competitive), o-phenanthroline
9. hexulose 6-phosphate <=> β-D-fructofuranose 6-phosphate (EC 5.3.1.27; R12-RXN)
   enzyme: 6-phospho-3-hexuloisomerase, encoded by rmpB
   enzyme: 6-phospho-3-hexuloisomerase [Thermococcus kodakarensis], encoded by hps-phi (Q5JD63)

Genes (27): pfkA, PFKP, PFKM, PFK1, PFK2, pfkB, PFKL, MJ1585, ALDOC, FBA2, ALDOA, fbaA, aroA', FBA1, fbaB, fba, ALDOB, tktA, tktB, talB, rpe, rpiA, rpiB, hps-phi, rmpA, hps, rmpB
